Left side:
- leucomycin A5 [leucomycin A5(1+)]: CHEBI:760561; formula C39H66NO14, charge 1
- ATP [ATP(4−)]: CHEBI:30616; formula C10H12N5O13P3, charge -4; SMILES Nc1ncnc2c1ncn2[C@@H]1O[C@H](COP(=O)([O-])OP(=O)([O-])OP(=O)([O-])[O-])[C@@H](O)[C@H]1O
Right side:
- leucomycin A5 2'-O-phosphate [leucomycin A5 2'-O-phosphate(1-)]: CHEBI:760562; formula C39H65NO17P, charge -1
- ADP [ADP(3−)]: CHEBI:456216; formula C10H12N5O10P2, charge -3; SMILES Nc1ncnc2c1ncn2[C@@H]1O[C@H](COP(=O)([O-])OP(=O)([O-])[O-])[C@@H](O)[C@H]1O
- H(+) [hydron]: CHEBI:15378; formula H, charge 1; SMILES [H+]
Status: approved, chemically balanced.

Literature: PMID:1330822

These participants make up RHEA:88819: leucomycin A5 + ATP = leucomycin A5 2'-O-phosphate + ADP + H(+)
